Cyclin-dependent kinase 4 (CDK4, UniProt P11802)

Organism: Homo sapiens
EC: 2.7.11.22

Function:
Ser/Thr-kinase component of cyclin D-CDK4 (DC) complexes that phosphorylate and inhibit members of the retinoblastoma (RB) protein family including RB1 and regulate the cell-cycle during G(1)/S transition. Phosphorylation of RB1 allows dissociation of the transcription factor E2F from the RB/E2F complexes and the subsequent transcription of E2F target genes which are responsible for the progression through the G(1) phase. Hypophosphorylates RB1 in early G(1) phase. Cyclin D-CDK4 complexes are major integrators of various mitogenenic and antimitogenic signals. Also phosphorylates SMAD3 in a cell-cycle-dependent manner and represses its transcriptional activity. Component of the ternary complex, cyclin D/CDK4/CDKN1B, required for nuclear translocation and activity of the cyclin D-CDK4 complex.

Regulation:
CDC2-PCNA-CCNB1-GADD45B complex activates (+) [G1/S-specific cyclin-D1:Cyclin-dependent kinase 4:Proliferating cell nuclear antigen]
Proliferating cell nuclear antigen activates (+) [G1/S-specific cyclin-D1:Cyclin-dependent kinase 4:Proliferating cell nuclear antigen]
[G1/S-specific cyclin-D1:Cyclin-dependent kinase 4:Proliferating cell nuclear antigen] activates (+) [Retinoblastoma-associated protein:Transcription factor E2F1]